Curated chemical-gene interactions, Comparative Toxicogenomics Database
Organism: Tetraodon

Interactions in context:
- the compound binds to and results in increased activity of NR1I2 protein (PMID 21291553)

Compound: Estrone (MeSH D004970)
